Enzyme: D-glycero-alpha-D-manno-heptose 1,7-bisphosphate 7-phosphatase
EC 3.1.3.83
Class: Hydrolases > Acting on ester bonds > Phosphoric-monoester hydrolases
Systematic name: D-glycero-alpha-D-manno-heptose 1,7-bisphosphate 7-phosphohydrolase
Also called: gmhB (gene name)

## Reaction
- D-glycero-alpha-D-manno-heptose 1,7-bisphosphate + H2O = D-glycero-alpha-D-manno-heptose 1-phosphate + phosphate

## Reactions in KEGG
- D-glycero-alpha-D-manno-Heptose 1,7-bisphosphate + H2O <=> D-glycero-alpha-D-manno-Heptose 1-phosphate + Orthophosphate (R09771)

## Substrates
- D-glycero-alpha-D-manno-heptose 1,7-bisphosphate; H2O

## Products
- D-glycero-alpha-D-manno-heptose 1-phosphate; phosphate

## Pathways
- O-Antigen nucleotide sugar biosynthesis (map00541)
- Metabolic pathways (map01100)

## Comment
- The enzyme is involved in biosynthesis of GDP-D-glycero-alpha-D-manno-heptose, which is required for assembly of S-layer glycoprotein in some Gram-positive bacteria. The in vitro catalytic efficiency of the enzyme from Bacteroides thetaiotaomicron is 6-fold higher with the alpha-anomer than with the beta-anomer [1].

## Orthologs
- D-glycero-D-manno-heptose 1,7-bisphosphate phosphatase (gmhB, K03273): E. coli gmhB

## History
- EC 3.1.3.83 created 2010

## References
- Wang L et al. Divergence of biochemical function in the HAD superfamily: D-glycero-D-manno-heptose-1,7-bisphosphate phosphatase (GmhB). Biochemistry 49:1072-81 (2010) PMID:20050615
